# GTPBP8
Organism: Homo sapiens
Identifier: Q8N3Z3
Protein name: GTP-binding protein 8

Regulation collected from pathway and interaction resources:
FOXP3 (Forkhead box protein P3) regulates transcription of GTPBP8 [HTRIdb; PMID 20554955]

Intercellular roles and location: intracellular